LFT1/YML037C (SGD:S000004501)
GO-CAM causal activity model. Organism: Saccharomyces cerevisiae S288C.

Annotated activities:
- LFT1 acts occurs in trans-Golgi network; part of intra-Golgi vesicle-mediated transport [direct assay, genetic interaction: PMID 38240799]
- LFT1 has no recorded molecular function [no data found: GO_REF:0000015]
Other statements:
- LFT1 (active in trans-Golgi network) [direct assay: PMID 38240799]
- LFT1 (located in clathrin-coated vesicle) [high throughput direct assay: PMID 14562095]